Metabolic Engineering of Corynebacterium glutamicum for Sustainable Production of the Aromatic Dicarboxylic Acid Dipicolinic Acid
Metabolic Engineering of Corynebacterium glutamicum for Sustainable Production of the Aromatic Dicarboxylic Acid Dipicolinic Acid. Lynn S. Schwardmann, et al. Microorganisms. 2022 Apr;10(4):730. PMC9024752, F1

Scheme of the metabolic pathway for DPA biosynthesis in engineered C. glutamicum Dpa1 (A) and of the reactions at the branchpoint intermediate HTPA (B). Single catalytic steps are depicted by solid lines and multiple catalytic steps by dashed lines. It includes endogenous genes (blue) and heterologous dipicolinate synthase genes dpaAB from P. sonchi SBR5 (green). Variants of endogenous genes (purple), namely feedback-resistant aspartokinase lysCT311I, pyruvate carboxylase pycP458S and homoserine dehydrogenase homV59A, increase L-aspartate conversion and anaplerosis via pyruvate carboxylase, while decreasing drain of aspartate-4-semialdehyde towards threonine and methionine biosynthesis. DPA shares the first three steps of L-lysine biosynthesis via aspartokinase (lysC), aspartate-semialdehyde dehydrogenase (asd) and HTPA synthase (dapA). A red cross indicates the deletion of carboxykinase gene ppc (red) to prevent decarboxylation of oxaloacetate. Glucose uptake is PTS (phosphotransferase system) mediated and L-lysine is exported via LysE. Brackets depict putative spontaneous dehydration of HTPA.
